fructose 2,6-bisphosphate biosynthesis

Organism: Arabidopsis thaliana
Source: AraCyc PMN 17

Reaction steps:
1. H2O + β-D-fructose 2,6-bisphosphate => phosphate + β-D-fructofuranose 6-phosphate (EC 3.1.3.46; 3.1.3.46-RXN)
   enzyme: fructose-2,6-bisphosphate 2-phosphatase, encoded by AT3G30200, AT4G38370, AT1G07110, AT1G12850
   follows step 2
2. β-D-fructofuranose 6-phosphate + ATP => H+ + β-D-fructose 2,6-bisphosphate + ADP (EC 2.7.1.105; 6-PHOSPHOFRUCTO-2-KINASE-RXN)
   enzyme: 6-phosphofructo-2-kinase, encoded by AT3G30200
   enzyme: fructose-2,6-bisphosphate 2-phosphatase, encoded by AT1G07110

Genes (6): AT3G30200, AT4G38370, F2KP, AT1G12850, AT5G62840, AT3G05170

Identifier: PWY66-423
Pathway class: Metabolic Regulator Biosynthesis
References: PMID 10899575, 12379646, 11165514, 16839880

Summary:
Supporting evidence for this pathway in Arabidopsis thaliana col: This pathway is on the list of Accept-If-Predicted Pathways (AIPP) generated for the COMET project, which includes pathways that are present widely throughout the plant kingdom. The AIPP list contains pathways that are automatically accepted if they are predicted for any plant species database. However, AIPP pathways are not automatically imported into databases if they are not predicted by the Pathologic program. Summary from MetaCyc: General Background Fructose-2,6-bisphosphate is a potent allosteric regulator with dual simultaneous functions. It is an activator of phosphofructokinase and an inhibitor of fructose-1,6-bisphosphatase, the key rate-limiting enzymes of glycolysis and gluconeogenesis, respectively [PMID 1657152, 8393580, 7574501]. In plants β-D-fructose 2,6-bisphosphate is a key regulator of primary carbohydrate metabolism in photosynthetic tissues [PMID 10899575]. An increased concentration of intracellular β-D-fructose 2,6-bisphosphate increases glycolytic flux, while at low concentrations of the metabolite, there is a net increase in gluconeogenic flux [PMID 12379646]. The metabolic role of β-D-fructose 2,6-bisphosphate has great potential for therapeutic intervention in type II diabetes [PMID 11165514]. About this Pathway Mammals and plants have bifunctional 6-phosphofructo-2-kinase/fructose-2,6-bisphosphatases (PFK/FBPases) that catalyze both the synthesis and degradation of β-D-fructose 2,6-bisphosphate due to two independent catalytic domains in a single polypeptide chain. The kinase domain is localized within the amino-terminal part of the enzyme, and the bisphosphatase domain is in the carboxy-terminal region [PMID 16839880].TIGAR, a novel p53-inducible protein, only catalyzes the dephosphorylation of β-D-fructose 2,6-bisphosphate. In fungi two different enzymes catalyze the two functions. It has been suggested that the primary role of the enzyme is protection against oxidative stress [PMID 16839880]. It increases flux through gluconeogenesis, which increases the isomerization of β-D-fructofuranose 6-phosphate to D-glucopyranose 6-phosphate. The latter metabolite is diverted into the pentose phosphate pathway resulting in the generation of NADPH required for glutathione-peroxide redox reactions and glutathione-glutaredoxin redox reactions and production of glutathione, an important anti-oxidant.
